TLR3 (Homo sapiens): relations recorded in Comparative Toxicogenomics Database
This database curates links between chemicals and genes. Its gene-to-gene pairs are inferred by rule, often only because both genes are linked to the same chemical, so the cited papers may not show a direct effect.

TLR3 changes the state of CXCL8 [PMID 25458486]; IL12B [PMID 23266719]; TNF [PMID 23266719].
TLR3 controls expression of CXCL8 [PMID 18779317]; IFNB1 [PMID 18779317]; IL1B [PMID 33161052]; IL6 [PMID 30341573, 33161052]; SERPINE1 [PMID 30341573]; TNF [PMID 33161052].
TLR3 has its expression controlled by APP [PMID 22029407]; IFNB1; INS [PMID 28628672]; NOG [PMID 27188386]; RNASEL [PMID 24651439]; TGFB1 [PMID 30165855]; TNF [PMID 20446767, 30096344]; TP53 [PMID 18779317].
TLR3 is affected by (-)-epigallocatechin 3-gallate [PMID 22079256, 35701726]; 17beta-estradiol [PMID 30165855]; 3-isobutyl-1-methyl-7H-xanthine [PMID 28628672]; 4,4'-sulfonyldiphenol [PMID 28628672]; 5-fluorouracil [PMID 18779317, 20367642]; Arsenic Trioxide [PMID 20458559]; BKM120 [PMID 36139627]; N(alpha)-methyl-L-tryptophan [PMID 31054353]; S-(1,2-dichlorovinyl)-L-cysteine [PMID 35811015]; Silver [PMID 22342292, 24462830, 27131904]; aflatoxin B1 [PMID 20106945, 22100608]; all-trans-retinoic acid [PMID 23830798, 33167477]; aripiprazole [PMID 31476115]; benzene [PMID 33064461]; bisdemethoxycurcumin [PMID 22029407]; bisphenol A [PMID 22576693, 28628672, 28806546, 30816183, 32145629]; bisphenol F [PMID 28628672]; cadmium selenide [PMID 22342292]; calcitriol [PMID 19918113, 21592394]; chenodeoxycholic acid [PMID 33819548]; chloroquine [PMID 21398612]; chromium(6+) [PMID 30690063]; cisplatin [PMID 21151649, 26546572, 27392435]; cyclosporin A [PMID 20106945, 22147139, 27989131, 34681664]; deoxycholic acid [PMID 33819548].
TLR3 is affected by dexamethasone [PMID 12732289, 28628672]; dorsomorphin [PMID 27188386]; doxorubicin [PMID 29803840, 29959987]; ethanol [PMID 33161052]; folic acid [PMID 28752528]; fullerene [PMID 22342292]; glycochenodeoxycholic acid [PMID 33819548]; glycocholic acid [PMID 33819548]; glycodeoxycholic acid [PMID 33819548]; gold molecular entity [PMID 30096344]; hydroquinone [PMID 31256213]; indometacin [PMID 28628672]; lipopolysaccharide [PMID 15191912, 23405061, 24056979, 25843059, 35811015]; metformin [PMID 29309887]; methotrexate [PMID 21678067]; methylarsonous acid [PMID 22108045, 23487506]; nickel sulfate [PMID 22714537]; o-anisidine [PMID 28089782]; ozone [PMID 23665308, 31476115]; paclitaxel [PMID 29309887]; paracetamol [PMID 21420995, 27761495, 29067470, 33387578, 33819548]; paraquat [PMID 34681664]; perfluorononanoic acid [PMID 32588087]; perfluorooctanoic acid [PMID 32219433, 37738295]; phenylmercury acetate [PMID 27188386].
TLR3 is affected by poly(I:C) [PMID 16399790, 17669408, 18306459, 21398612, 21418039, 24423102 and 5 more]; potassium chromate [PMID 22079256, 22714537]; quinacrine [PMID 21398612]; ruxolitinib [PMID 28365849]; silicon dioxide [PMID 25895662]; silver molecular entity [PMID 30096344]; sodium arsenite [PMID 17879257, 28595984, 34032870]; sotorasib [PMID 36139627]; streptozocin; tartrazine [PMID 33819548]; testosterone [PMID 21592394]; testosterone enanthate [PMID 17440010]; titanium dioxide [PMID 22342292]; trametinib [PMID 36139627]; triclosan [PMID 29596926, 30510588, 33819548, 34681664]; tris(2-butoxyethyl) phosphate [PMID 29024780]; valproic acid [PMID 24383497, 24935251, 26272509, 27188386, 29154799]; zearalenone [PMID 27757495].